Olfr747 (MGI:MGI:3030581)
GO-CAM causal activity model. Organism: Mus musculus.

Annotated activities:
- Or11h4b acts causally upstream of or within sensory perception of smell [sequence alignment: PMID 14611657]
- Or11h4b acts causally upstream of or within G protein-coupled receptor signaling pathway [sequence alignment: PMID 14611657]
- Or11h4b has olfactory receptor activity [sequence alignment: PMID 14611657]
Other statements:
- Or11h4b (located in membrane) [sequence alignment: PMID 14611657]